MNXR201249: reaction in the MetaNetX namespace

Reaction: L-tyrosyl-[protein] (MNXM1089928) + H2O2 (MNXM732620) + bromide (MNXM740736) = 3-bromo-L-tyrosyl-[protein] (MNXM1563291) + 2 H2O (WATER)
Not balanced or not checked.
Compounds:
- L-tyrosyl-[protein] (MNXM1089928; rheaG:10136)
- H2O2 (MNXM732620; chebi:16240), H2O2, charge 0, SMILES [H]OO[H]
- bromide (MNXM740736; chebi:15858), Br, charge -1, SMILES [Br-]
- 3-bromo-L-tyrosyl-[protein] (MNXM1563291; rheaG:17686)
- H2O (WATER; mnx:WATER), H2O, charge 0, SMILES [H]O[H]

The same reaction in each source database:
- Rhea 69360: L-tyrosyl-[protein] + bromide + H2O2 + H(+) = 3-bromo-L-tyrosyl-[protein] + 2 H2O
